De novo purine biosynthetic pathway in humans
Hsp70/Hsp90 chaperone machinery is involved in the assembly of the purinosome. Jarrod B. French, et al. Proc Natl Acad Sci U S A. 2013 Feb 12;110(7):2528-2533. PMC3574928, Fig. 1

De novo purine biosynthetic pathway in humans. In eukaryotes, purines are synthesized in 10 chemical steps that are catalyzed by six enzymes (shown in bold). The six enzymes are phosphoribosylpyrophosphate amidotransferase (PPAT), a trifunctional enzyme (TGART) that is composed of glycinamide ribonucleotide synthetase (GARS), GAR formyltransferase (GART) and aminoimidazole ribonucleotide synthetase (AIRS), formylglycinamidine ribonucleotide synthase (FGAMS), a bifunctional enzyme (PAICS) that is composed of carboxyaminoimidazole ribonucleotide synthase (CAIRS) and succinoaminoimidazolecarboxamide ribonucleotide synthetase (SAICARS), adenylosuccinate lyase (ASL), and a bifunctional enzyme (ATIC) that is composed of aminoimidazolecarboxamide ribonucleotide transformylase (AICART) and inosine monophosphate cyclohydrolase (IMPCH).

Possible Homo sapiens genes, matched automatically to the figure's text: GART, PPAT, PAICS, AIR, ATIC, ASL
